Procollagen L-proline (cpd11811) in ModelSEED biochemistry

formula C5H7NOR2, charge 0, mass 142.0; SMILES *C(=O)[C@@H]1CCCN1*

Synonyms: -Pro-; L-proline residue; L-prolyl; PROCOLLAGEN-L-PROLINE; Pro; [procollagen]-L-proline; a [hypoxia inducible factor (HIF) alpha subunit]-L-proline; a [procollagen]-L-proline

KEGG C01078; MetaCyc HIF-alpha-subunit-L-Proline, PROCOLLAGEN-L-PROLINE, Protein-Prolines; ChEBI 50342

Consumed in:
- O2 + 2-Oxoglutarate + Procollagen L-proline <=> CO2 + Succinate + Procollagen trans-3-hydroxy-L-proline (rxn06345, EC 1.14.11.7)
- O2 + 2-Oxoglutarate + Procollagen L-proline <=> CO2 + Succinate + Procollagen trans-4-hydroxy-L-proline (rxn06346, EC 1.14.11.2)
- O2 + 2-Oxoglutarate + Procollagen L-proline <=> CO2 + Succinate + [procollagen] trans 4-hyroxy-L-proline (rxn17063, EC 1.14.11.2)